Glycan: (Gal)1 (GalA)1 (GlcNAc)1 (QuiNAc3N)1 (Ribf)1 (*)2
KEGG glycan G12181

Properties
Composition: (Gal)1 (GalA)1 (GlcNAc)1 (QuiNAc3N)1 (Ribf)1 (*)2

Cross-references
CCSD
:
12972
32120
